Pathway figure: Summary of the suggested mechanism for the regulation of MMPs and TIMPs in the paracrine interplay between SCC-25 cells and fibroblasts
Paper: Tumor cell and carcinoma-associated fibroblast interaction regulates matrix metalloproteinases and their inhibitors in oral squamous cell carcinoma. Alexandra Fullár, et al. Exp Cell Res. 2012 Aug 1;318(13-16):1517-1527. PMC3378977, F1
Candidate Homo sapiens genes, from OCR of the figure and alias matching: CD44, MMP1, TIMP3

Caption: Summary of the suggested mechanism for the regulation of MMPs and TIMPs in the paracrine interplay between SCC-25 cells and fibroblasts. MMP-9 showed a tumor specific expression, regulated presumably by the fibronectin ITGA5B6 pathway. The ITGA5 was inducible in both SCC-25 and PDL fibroblasts in co-culture, but ITGB6 expression was tumor (SCC-25) specific. Based on a previous report , MMP-9 might be activated in interaction with CD-44, and according to our gelatinase assay results, it remains bound with the tumor cells (A). The results of this study suggest that MMP-2 is secreted in its pro- (inactive-) form by CAFs surrounding the tumor cells, and at a lower extent also by the tumor cells themselves. Activation of MMP-2 either requires MT1-MMP localized on the SCC-25 cancer cells , or integrins, where the involvement of αv integrins (ITGA5) is expected (A).MMPs-1, -3 and TIMPs-1, -3 are produced in the PDL fibroblasts, and their expression might be regulated by inflammatory cytokines, including IL1-β produced by SCC-25 cells. The gene expression of MMP-1, MMP-2, TIMP-1 and TIMP-3 was reduced by dexamethasone (DEX) (B).
